A glycan

[Properties]
Mass: 1041
Composition: (D/LHex-3-en-1,2,5,6-tetrol)1 (Gal)1 (GalNAc)1 (GlcNAc)1 (LFuc)2

This glycan is (D/LHex-3-en-1,2,5,6-tetrol)1 (Gal)1 (GalNAc)1 (GlcNAc)1 (LFuc)2.
KEGG glycan G06719
